Ortholog: follistatin-related protein 5
KEGG ortholog K23915
Symbol: FSTL5

[Functional classification]
KEGG Orthology (KO) > Brite Hierarchies > Protein families: metabolism > Peptidases and inhibitors
KEGG Orthology (KO) > Brite Hierarchies > Protein families: signaling and cellular processes > Domain-containing proteins not elsewhere classified
Peptidases and inhibitors > Peptidase inhibitors > Family I1: Kazal family
Domain-containing proteins not elsewhere classified > EF-hand domain-containing proteins > Other EF-hand domain-containing proteins

[Genes in model organisms]
Homo sapiens (human): FSTL5
Mus musculus (house mouse): Fstl5
Rattus norvegicus (rat): Fstl5
Danio rerio (zebrafish): fstl5

[References]
Zhang D et al. Down-regulated FSTL5 promotes cell proliferation and survival by affecting Wnt/beta-catenin signaling in hepatocellular carcinoma. Int J Clin Exp Pathol 8:3386-94 (2015)
